Kinetic measurements of one enzymatic reaction
Bacillus subtilis: maltose-6'-phosphate glucosidase (EC 3.2.1.122), glvA (P54716). Source: Mechanism of GlvA from Bacillus subtilis: a detailed kinetic analysis of a 6-phospho-alpha-glucosidase from glycoside hydrolase family 4 (PMID 17676871).
  forward direction; cofactor NAD+, Mn2+; rate law Michaelis-Menten; pH 7.5, 37 °C; kcat 0.9 s^-1, concentration(Mn2+) 0.001 M, concentration(NAD+) 0.0001 M, concentration(unknown compound) 6.5e-08 M, Km(Phenyl 6-phospho-alpha-D-glucoside) 6.9e-05 M, kcat/Km(Phenyl 6-phospho-alpha-D-glucoside) 1.3e+04 M^-1 s^-1
  forward direction; cofactor NAD+, Mn2+; rate law Michaelis-Menten; pH 8.4, 37 °C; concentration(unknown compound) 6.5e-08 M, concentration(Mn2+) 0.001 M, concentration(NAD+) 0.0001 M, Km(Phenyl 6-phospho-alpha-D-glucoside) 3.8e-05 M, kcat 0.26 s^-1, kcat/Km(Phenyl 6-phospho-alpha-D-glucoside) 6900 M^-1 s^-1

Reaction: H2O + Phenyl 6-phospho-alpha-D-glucoside <-> alpha-D-Glucose 6-phosphate + Phenol (SABIO-RK)